RHEA:51592: toluene methyl-monooxygenase

Enzyme classification: EC 1.14.15.26, toluene methyl-monooxygenase
Equation: toluene + 2 reduced [2Fe-2S]-[ferredoxin] + O2 + 2 H(+) = benzyl alcohol + 2 oxidized [2Fe-2S]-[ferredoxin] + H2O
Left side:
- toluene: CHEBI:17578; formula C7H8, charge 0; SMILES Cc1ccccc1
- O2 [dioxygen]: CHEBI:15379; formula O2, charge 0; SMILES O=O
- 2 x reduced [2Fe-2S]-[ferredoxin]: GENERIC:10001; reactive part [2Fe-2S](1+) (CHEBI:33738)
- 2 x H(+) [hydron]: CHEBI:15378; formula H, charge 1; SMILES [H+]
Right side:
- benzyl alcohol: CHEBI:17987; formula C7H8O, charge 0; SMILES OCc1ccccc1
- H2O [water]: CHEBI:15377; formula H2O, charge 0; SMILES O
- 2 x oxidized [2Fe-2S]-[ferredoxin]: GENERIC:10000; reactive part [2Fe-2S](2+) (CHEBI:33737)
Reaction SMILES (left to right): CC1=CC=CC=C1.S1[Fe]S[Fe+]1.S1[Fe]S[Fe+]1.O=O.[H+].[H+]>>OCC1=CC=CC=C1.S1[Fe+]S[Fe+]1.S1[Fe+]S[Fe+]1.[H]O[H]
Status: approved, chemically balanced.
Cross-references: MetaCyc TOLUENE-SIDE-CHAIN-MONOOXYGENASE-RXN; KEGG R02550

Enzymes curated in Swiss-Prot (1 proteins, 1 organisms):
- Pseudomonas putida (Arthrobacter siderocapsulatus): xylM, Xylene/toluene monooxygenase hydroxylase component XylM (P21395; physiological direction left-to-right; experimental)

Literature: PMID:1526468, PMID:1327782, PMID:1999388, PMID:9555884
